CD70: pathway-derived functional interactions
Reactome functional interaction network. Organism: Homo sapiens.

CD70 is acted on by [expression control] CEBPB, IRF4, MEF2C, NFKB1, STAT1, TCF12.
CD70 is functionally linked, without direction, to [same complex, shared input] CD27.